Relations of Homo sapiens PPIAP46 in Comparative Toxicogenomics Database, through Pathway Commons

PPIAP46 is affected by S-(1,2-dichlorovinyl)-L-cysteine [PMID 35811015]; lipopolysaccharide [PMID 35811015].